bitertanol
Mus musculus, Comparative Toxicogenomics Database, MeSH C083642

Interactions in context:
- bitertanol binds to and results in increased activity of NR1I2 protein (PMID 21115097)
